Possible Homo sapiens genes, matched automatically to the figure's text: EXO1, RAD52, RAD51, SRS2, RMI1, SLX4, SIX1, SIX3, SIX2, SIX4

Caption: Summary of HR processes and HR proteins reported for sumoylation and interacting with SUMO. The figure depicts an overview of recombinational repair of DSBs with only the budding yeast proteins shown for simplicity. Recombinational repair is initiated by a two-step 5′ end resection process to generate 3′ end ssDNA, which can be coated by RPA. Several HR mediator proteins can then help to replace RPA with the Rad51 recombinase. With the assistance of Rad54, the Rad51-ssDNA filament can pair and invade donor DNA, leading to the formation of nascent D-loop structures. New DNA synthesis by Polδ with the help of its cofactor PCNA can extend the D-loop structures, which can be subsequently processed in two different ways. In the SDSA pathway, DNA helicases, such as Srs2, Sgs1, and Mph1, can remove ssDNA from donor DNA, leading to noncrossover outcomes. Alternatively, second end capture can lead to the formation of Holliday junction (HJ) structures. These structures can be processed by the dissolution enzymes (Sgs1–Top3–Rmi1) to generate exclusively noncrossover products or by the resolution nucleases (Mus81–Mms4, Yen1, and Slx1/4) to produce both noncrossover and crossover products. Note that the Srs2 helicase plays multiple roles during DSB repair, and only its role in disfavoring D-loop formation is depicted here for simplicity (see the text for details). Proteins reported to be sumoylated are in red and those reported to contain SIMs are boxed in orange.
Paper: Intricate SUMO-based control of the homologous recombination machinery. Nalini Dhingra, et al. Genes Dev. 2019 Oct 1;33(19-20):1346-1354. PMC6771382, F2
Pathway figure: Summary of HR processes and HR proteins reported for sumoylation and interacting with SUMO
